tricarboxilic acid
==================

SwissLipids class SLM:000782291.
Parent class: Fatty acyls and derivatives
ChEBI: CHEBI:27092
Lipid structures in the class: 2